MNXR155423: Exchange reaction for cysteine-conjugate-acetaminophen in hepatic vein

Reaction: S-(5-acetamido-2-hydroxyphenyl)cysteine [side 1] = S-(5-acetamido-2-hydroxyphenyl)cysteine [side 2]
Mass and charge balanced. Transport between compartments.
Compounds:
- S-(5-acetamido-2-hydroxyphenyl)cysteine (MNXM681236; chebi:133066), C11H14N2O4S, charge 0, SMILES CC(=O)NC1=CC=C(O)C(SCC(N)C(=O)O)=C1

The same reaction in each source database:
- BiGG CYSACMPitr: Cysteine-conjugate-acetaminophen [cytosol] = Cysteine-conjugate-acetaminophen [endoplasmic reticulum]
- BiGG EX_cysacmp_e (Exchange reaction for cysteine-conjugate-acetaminophen in hepatic vein): Cysteine-conjugate-acetaminophen [model boundary] = Cysteine-conjugate-acetaminophen [extracellular]
- VMH CYSACMPitr: cysteine-conjugate-acetaminophen [endoplasmic reticulum] => cysteine-conjugate-acetaminophen [cytosol]
